Compound: Morphine
KEGG compound C01516

Properties:
Formula: C17H19NO3
Exact mass: 285.1365
Mol weight: 285.34

Reactions:
Morphine + NAD+ <=> Morphinone + NADH + H+ (R03591, EC 1.1.1.218)
Morphine + NADP+ <=> Morphinone + NADPH + H+ (R03592, EC 1.1.1.218, 1.1.1.247)
Morphine + [Oxidized NADPH---hemoprotein reductase] + Formaldehyde + H2O <=> Codeine + [Reduced NADPH---hemoprotein reductase] + Oxygen (R03697, EC 1.14.14.1)
Morphine + UDP-glucuronate <=> Morphine-3-glucuronide + UDP (R08262, EC 2.4.1.17)
Morphine + UDP-glucuronate <=> Morphine-6-glucuronide + UDP (R08263, EC 2.4.1.17)
Morphine + [Reduced NADPH---hemoprotein reductase] + Oxygen <=> Normorphine + Formaldehyde + [Oxidized NADPH---hemoprotein reductase] + H2O (R08265, EC 1.14.14.1)
Codeine + 2-Oxoglutarate + Oxygen <=> Morphine + Formaldehyde + Succinate + CO2 (R09402, EC 1.14.11.32)

Pathways:
Isoquinoline alkaloid biosynthesis (map00950)
Drug metabolism - cytochrome P450 (map00982)
Biosynthesis of alkaloids derived from shikimate pathway (map01063)
Metabolic pathways (map01100)
Biosynthesis of secondary metabolites (map01110)
Neuroactive ligand-receptor interaction (map04080)

Modules:
Morphine biosynthesis, (S)-reticuline => morphine (M00944)

Classification:
Phytochemical compounds > Alkaloids > Alkaloids derived from tyrosine > Isoquinoline alkaloids
Secondary metabolites in pathway maps [br08011.html] > Biosynthetic pathways and modules of secondary metabolites
Prodrugs [br08324.html]

Comment:
Same as: D08233

Cross-references:
CAS: 57-27-2
PubChem: 4681
KNApSAcK: C00001889
PDB-CCD: MOI[PDBj]
NIKKAJI: J2.323J
